Ligand: CCL15
Organism: Mus musculus

Receptors in cell-cell communication lists:
1. Ccr1 (C-C chemokine receptor type 1): listed by Yuzwa 2016
2. Ccr3 (Probable C-C chemokine receptor type 3): listed by Yuzwa 2016